MNXR180247: TR_met348_c_v

Reaction: Naphthyl-2-oxomethyl-succinyl-CoA [side 1] = Naphthyl-2-oxomethyl-succinyl-CoA [side 2]
Mass and charge balanced. Transport between compartments.
Compounds:
- Naphthyl-2-oxomethyl-succinyl-CoA (MNXM740066; keggC:C14119), C36H46N7O20P3S, charge 0, SMILES CC(C)(COP(=O)(O)OP(=O)(O)OC[C@H]1O[C@@H](N2C=NC3=C2N=CN=C3N)[C@H](O)[C@@H]1OP(=O)(O)O)[C@@H](O)C(=O)NCCC(=O)NCCSC(=O)C(CC(=O)O)C(=O)C1=CC2=C(C=CC=C2)C=C1

The same reaction in each source database:
- ModelSEED rxn32976 (TR_met348_c_v): Naphthyl-2-oxomethyl-succinyl-CoA [inside] = Naphthyl-2-oxomethyl-succinyl-CoA [outside]
